Curated chemical-gene interactions, Comparative Toxicogenomics Database
Organism: Homo sapiens

The compound binds to protein:
- ADRA1B, ADRA1D (PMID 8183249)
- ADRA1A (PMID 21544540)

The compound results in increased expression of protein:
- BAX, CDKN1B (PMID 12883741)

The compound results in decreased expression of protein:
- BCL2 (PMID 12883741)

The compound results in increased expression of mRNA:
- IL24 (PMID 32816093)

Effects on cell and tissue processes:
- the compound results in increased anoikis, in Prostate (PMID 15526277)
- the compound results in increased anoikis, in Prostate, Cell Line, Tumor (PMID 12576871)
- Nitroprusside promotes the reaction [the compound results in increased apoptotic process], in Prostate, Stromal Cells, Cells, Cultured (PMID 15062034)
- the compound results in increased apoptotic process, in Prostate, Stromal Cells (PMID 10332490)
- the compound results in increased apoptotic process, in Prostate, Epithelial Cells (PMID 10332490)
- the compound results in increased apoptotic process, in Prostate, Stromal Cells, Cells, Cultured (PMID 15062034)
- the compound results in increased apoptotic process, in Urinary Bladder, Urothelium (PMID 15882756)
- the compound results in decreased cell cycle, in Prostate, Cell Line, Tumor (PMID 12883741)
- the compound results in decreased cell population proliferation, in Prostate, Cell Line, Tumor (PMID 12883741)
- the compound inhibits the reaction [Phenylephrine results in increased regulation of blood pressure], in Cardiovascular System (PMID 10073742)
- the compound results in decreased regulation of blood pressure, in Cardiovascular System (PMID 1678919)
- the compound results in decreased regulation of blood pressure, in Lung, Capillaries (PMID 2875651)
- the compound results in increased vasodilation, in Blood Vessels (PMID 1678919)
- the compound results in increased vasodilation, in Pulmonary Artery (PMID 1678919)
- the compound results in increased vasodilation, in Cardiovascular System (PMID 2875651)

Compound: Terazosin (MeSH C041226)
